ITGAV: innate immunity interactions
Curated in InnateDB. Organism: Homo sapiens.

CD23 forms a complex with ITGAV :: ITGB5 (complex assembly). surface plasmon resonance, PMID 17540777
FCER2 physically associates with ITGAV (physical association). affinity chromatography technology, lymphoma cell line, PMID 17540777
PLA2G4A forms a complex with ITGAV::ITGB3 (complex assembly). surface plasmon resonance, PMID 18635536
TNC physically associates with ITGAV (physical association). affinity chromatography technology, endothelial cell, umbilical vein, PMID 7693733